TCF7L1: pathway-derived functional interactions
Reactome functional interaction network. Organism: Homo sapiens.

TCF7L1 acts on [catalysis, shared input] AXIN1, CCND1, EN1, EN2, MMP7, MYC, MYCL, MYCN, PPARD, TBXT.
TCF7L1 acts on and is acted on by [catalysis, shared input] TCF7L2.
TCF7L1 is acted on by [catalysis, expression control, same complex, shared input] EP300.
TCF7L1 is acted on by [catalysis, expression control, shared input] LEF1.
TCF7L1 is acted on by [catalysis, same complex, shared input] ARID1A, BCL9, CREBBP, CTNNB1, EP400, HELLS, HLTF, PYGO1, PYGO2, SMAD1, SMAD4, SMARCA1, SMARCA2, SMARCA4, SMARCA5, SMARCAL1, SMARCB1, SMARCC1, SMARCC2, SMARCD1, SMARCD2, SMARCD3, SMARCE1, SRCAP.
TCF7L1 is acted on by [catalysis] NLK.
TCF7L1 is acted on by [expression control] NANOG, TAL1.
TCF7L1 is functionally linked, without direction, to [same complex, same reaction, shared input] HDAC1, HINT1, SIN3A.
TCF7L1 is functionally linked, without direction, to [same complex] TLE2.
TCF7L1 is functionally linked, without direction, to [same reaction] MITF, TFAP2A, TFAP2B.
TCF7L1 is functionally linked, without direction, to [shared input] TCF7, TERT.